MIR4476 (Homo sapiens): relations recorded in Comparative Toxicogenomics Database

MIR4476 is affected by sodium fluoride [PMID 26339601].